BIRC6 (baculoviral IAP repeat containing 6)
Signalling relations curated in SPIKE. Organism: Homo sapiens.

- Member of: IAP-fam (family); BIRC (family)
- Upstream: CASP9 inhibits (-) BIRC6 by proteolytic processing [Qiu 2005, PMID 15507451]
- Upstream: HTRA2 inhibits (-) BIRC6 by physical interaction [Bartke 2004, PMID 15200957]
- Upstream: DIABLO inhibits (-) BIRC6 by physical interaction [Bartke 2004, PMID 15200957]
- Upstream: CASP3 inhibits (-) BIRC6 by proteolytic processing [Bartke 2004, PMID 15200957] [Qiu 2005, PMID 15507451]
- Downstream: BIRC6 inhibits (-) CASP9 by physical interaction [Hao 2004, PMID 15300255]
- Downstream: BIRC6 inhibits (-) CASP3 by physical interaction [Bartke 2004, PMID 15200957]
- Downstream: BIRC6 inhibits (-) CASP7 by physical interaction [Bartke 2004, PMID 15200957]
- Downstream: BIRC6 inhibits (-) DIABLO by ubiquitination [Qiu 2005, PMID 15507451] [Bartke 2004, PMID 15200957] [Hao 2004, PMID 15300255]
- Downstream: BIRC6 inhibits (-) HTRA2 by ubiquitination [Sekine 2005, PMID 15781261]
- Interacts with: PLK1 (IP) [PMID 18329369]; MAP2K1 (IP) [PMID 18329369]; HTRA2 (IP) [PMID 16713569]; EXOC4 (IP) [PMID 18329369]; AURKB [PMID 18329369]; KIF23 (IP) [PMID 18329369]